Transcription factor: RBPJ (recombination signal binding protein for immunoglobulin kappa J region)
Organism: Homo sapiens
Source: CollecTRI
Content: signed transcription factor to target gene interactions collected from curated and text-mined resources

Activated targets (70):
- ADAM19 (ADAM metallopeptidase domain 19): TFactS; PMID 10933396
- AHSP (alpha hemoglobin stabilizing protein): TFactS; PMID 15979417
- ATM (ATM serine/threonine kinase): TFactS; PMID 15979417
- BCL2 (BCL2 apoptosis regulator): TFactS; PMID 9881968
- BMP10 (bone morphogenetic protein 10): GEREDB, GOA; PMID 17336907
- BNIP3 (BCL2 interacting protein 3): TFactS; PMID 15979417
- CASP3 (caspase 3): TFactS; PMID 15068794
- CDH2 (cadherin 2): ExTRI, TFactS; PMID 16618740, 21397841
- CDKN1A (cyclin dependent kinase inhibitor 1A): SIGNOR, TFactS; PMID 11306509, 11432830, 14670925, 15866158
- CDKN1B (cyclin dependent kinase inhibitor 1B): TFactS; PMID 11306509
- CR2 (complement C3d receptor 2): ExTRI, TFactS, TRRUST; PMID 10644343, 19487031
- DLL4 (delta like canonical Notch ligand 4): NTNU curated, TFactS; PMID 12814948, 23818617
- DTX1 (deltex E3 ubiquitin ligase 1): TFactS; PMID 10933396, 15356142, 9881968
- EFNA2 (ephrin A2): GEREDB; PMID 12954716
- EFNB2 (ephrin B2): GOA; PMID 17336907
- EFNB3 (ephrin B3): GOA; PMID 17336907
- ERBB2 (erb-b2 receptor tyrosine kinase 2): ExTRI, TFactS; PMID 9162037
- ESR1 (estrogen receptor 1): GEREDB; PMID 9043084
- FABP7 (fatty acid binding protein 7): TFactS; PMID 15879553
- FCER2 (Fc epsilon receptor II): Pavlidis2021, TFactS; PMID 11986231, 17513763
- FGF6 (fibroblast growth factor 6): TFactS; PMID 15979417
- FJX1 (four-jointed box kinase 1): TFactS; PMID 16145673
- FOXP3 (forkhead box P3): ExTRI, NTNU curated; PMID 18777163, 24478388
- GAMT (guanidinoacetate N-methyltransferase): TFactS; PMID 15979417
- GATA2 (GATA binding protein 2): TFactS; PMID 11719365, 15689374
- GATA3 (GATA binding protein 3): TFactS; PMID 15356142, 17658279
- HBB (hemoglobin subunit beta): TFactS; PMID 15979417
- HES1 (hes family bHLH transcription factor 1): DoRothEA-A, ExTRI, GOA, Pavlidis2021, SIGNOR, TFactS; PMID 10066785, 10205173, 10520600, 10933396, 11120788, 11866432, 12814948, 17611704, 21311046, 22718343, 7566092, 9819428
- HES5 (hes family bHLH transcription factor 5): ExTRI, TFactS; PMID 10205173, 10520600, 11866432, 17611704
- HES7 (hes family bHLH transcription factor 7): TFactS; PMID 11260262
- HEY1 (hes related family bHLH transcription factor with YRPW motif 1): ExTRI, TFactS; PMID 10964718, 11486044, 11486045, 11971902, 12814948, 14739937
- HEY2 (hes related family bHLH transcription factor with YRPW motif 2): ExTRI, GOA, TFactS; PMID 11095750, 11486044, 11486045, 11741889, 11971902, 12814948, 17685488
- HNF1B (HNF1 homeobox B): TFactS; PMID 15226394
- HOXD1 (homeobox D1): TFactS; PMID 11511348
- IL10 (interleukin 10): TFactS; PMID 15688350
- IL17A (interleukin 17A): CytReg; PMID 19494260
- IL6 (interleukin 6): CytReg, ExTRI, TRRUST; PMID 10329846, 10373597, 11886848, 12200447, 8972179, 9199307, 9502421, 9516466
- IL9 (interleukin 9): CytReg, NTNU curated; PMID 22503540
- MARK3 (microtubule affinity regulating kinase 3): TFactS; PMID 15979417
- MSX2 (msh homeobox 2): ExTRI, NTNU curated; PMID 19407244, 21471203
- MT1A (metallothionein 1A): TFactS; PMID 15979417
- MT2A (metallothionein 2A): TFactS; PMID 15979417
- NEUROG1 (neurogenin 1): TFactS; PMID 9133387
- NFKB1 (nuclear factor kappa B subunit 1): DoRothEA-A, HTRI, TFactS, TRRUST; PMID 11591772, 14570916
- NFKB2 (nuclear factor kappa B subunit 2): ExTRI, SIGNOR, TFactS; PMID 11115605, 9528780
- NFKBIA (NFKB inhibitor alpha): ExTRI, TFactS; PMID 12700242, 16763620
- NRARP (NOTCH regulated ankyrin repeat protein): TFactS; PMID 11783997, 15325262
- NRG1 (neuregulin 1): GEREDB, GOA; PMID 17336907
- NUP155 (nucleoporin 155): TFactS; PMID 15979417
- PTCRA (pre T cell antigen receptor alpha): TFactS; PMID 11825871
- PTGS2 (prostaglandin-endoperoxide synthase 2): ExTRI, NTNU curated; PMID 21976141
- RCVRN (recoverin): TFactS; PMID 15979417
- REL (REL proto-oncogene, NF-kB subunit): TFactS; PMID 11591772
- RELA (RELA proto-oncogene, NF-kB subunit): TFactS; PMID 11591772
- RELB (RELB proto-oncogene, NF-kB subunit): TFactS; PMID 11591772
- REN (renin): TFactS; PMID 15792957
- RLF (RLF zinc finger): TFactS; PMID 15979417
- S100A10 (S100 calcium binding protein A10): TFactS; PMID 15979417
- SKP2 (S-phase kinase associated protein 2): TFactS; PMID 15998794
- SPI1 (Spi-1 proto-oncogene): TFactS; PMID 12759431
- SPP1 (secreted phosphoprotein 1): TFactS; PMID 16195230
- SRC (SRC proto-oncogene, non-receptor tyrosine kinase): TFactS; PMID 15979417
- TBX21 (T-box transcription factor 21): TFactS; PMID 15991363
- TBX6 (T-box transcription factor 6): TFactS; PMID 15864811
- TCF7 (transcription factor 7): TFactS; PMID 15356142
- TNC (tenascin C): ExTRI, NTNU curated; PMID 19147558
- TNFRSF11B (TNF receptor superfamily member 11b): TFactS; PMID 12411305
- TNFSF11 (TNF superfamily member 11): TFactS; PMID 12411305
- TNP1 (transition protein 1): ExTRI, NTNU curated; PMID 7957063, 9442401
- WNT10B (Wnt family member 10B): TFactS; PMID 15979417

Repressed targets (43):
- FES (FES proto-oncogene, tyrosine kinase): TFactS; PMID 15979417
- CLCN1 (chloride voltage-gated channel 1): TFactS; PMID 15979417
- HNF4A (hepatocyte nuclear factor 4 alpha): TFactS; PMID 15226394
- SMTN (smoothelin): TFactS; PMID 15987768
- DLX4 (distal-less homeobox 4): TFactS; PMID 15979417
- CSF1 (colony stimulating factor 1): TFactS; PMID 12411305
- ATP5PD (ATP synthase peripheral stalk subunit d): TFactS; PMID 15979417
- TAGLN (transgelin): TFactS; PMID 15634680
- HNF1A (HNF1 homeobox A): TFactS; PMID 15226394
- CEBPA (CCAAT enhancer binding protein alpha): TFactS; PMID 15226394
- NES (nestin): TFactS; PMID 15979417, 17217625
- LHX3 (LIM homeobox 3): TFactS; PMID 15979417
- DIO2 (iodothyronine deiodinase 2): TFactS; PMID 15979417
- HMX2 (H6 family homeobox 2): TFactS; PMID 15979417
- TP53 (tumor protein p53): GEREDB; PMID 20446924
- PTMA (prothymosin alpha): TFactS; PMID 15979417
- IGHM (immunoglobulin heavy constant mu): TFactS; PMID 10644343
- DDX6 (DEAD-box helicase 6): TFactS; PMID 15979417
- PSEN1 (presenilin 1): TFactS; PMID 12960155
- EPHA3 (EPH receptor A3): GEREDB; PMID 12954716
- GLUL (glutamate-ammonia ligase): TFactS; PMID 15979417
- MYC (MYC proto-oncogene, bHLH transcription factor): ExTRI, NTNU curated, TFactS; PMID 10644343, 16847353, 18490439
- MCM6 (minichromosome maintenance complex component 6): TFactS; PMID 15976316
- CEBPZ (CCAAT enhancer binding protein zeta): GEREDB; PMID 12954716
- TLX1 (T cell leukemia homeobox 1): TFactS; PMID 15979417
- ACTA2 (actin alpha 2, smooth muscle): TFactS; PMID 15634680, 15987768, 16741155
- DLK1 (delta like non-canonical Notch ligand 1): ExTRI, TFactS; PMID 15652348, 18375046
- NCOR2 (nuclear receptor corepressor 2): GEREDB; PMID 11509665
- MYOD1 (myogenic differentiation 1): ExTRI, GEREDB, TFactS; PMID 10066785, 10079231, 12050162
- CD8A (CD8 subunit alpha): TFactS; PMID 9881968
- SEMA5B (semaphorin 5B): TFactS; PMID 15979417
- NR1H2 (nuclear receptor subfamily 1 group H member 2): TFactS; PMID 15979417
- MCM2 (minichromosome maintenance complex component 2): TFactS; PMID 15976316
- PTEN (phosphatase and tensin homolog): DoRothEA-A, ExTRI, HTRI, TRRUST; PMID 17245125, 19479935, 24113181
- LMAN2L (lectin, mannose binding 2 like): TFactS; PMID 15979417
- ASCL1 (achaete-scute family bHLH transcription factor 1): ExTRI, Pavlidis2021, TFactS; PMID 11306509, 22718343, 9102301, 9133387
- EPHB4 (EPH receptor B4): GOA; PMID 17336907
- CDH5 (cadherin 5): GOA; PMID 14701881
- NEUROG3 (neurogenin 3): TFactS; PMID 14641329
- SOX9 (SRY-box transcription factor 9): ExTRI, NTNU curated; PMID 22991339
- CHST12 (carbohydrate sulfotransferase 12): TFactS; PMID 15979417
- SMARCA1 (SNF2 related chromatin remodeling ATPase 1): TFactS; PMID 15979417
- MYH11 (myosin heavy chain 11): TFactS; PMID 15987768

Targets with no sign in the literature, counted as activated by default (43):
- ABCC1 (ATP binding cassette subfamily C member 1 (ABCC1 blood group)): ExTRI, NTNU curated; PMID 22143792
- AKT1 (AKT serine/threonine kinase 1): ExTRI; PMID 24113181
- BIRC5 (baculoviral IAP repeat containing 5): ExTRI, NTNU curated; PMID 21555376
- BMP2 (bone morphogenetic protein 2): ExTRI; PMID 21471203
- CCND3 (cyclin D3): ExTRI; PMID 19001083
- CD40 (CD40 molecule): ExTRI; PMID 11886848
- CDK6 (cyclin dependent kinase 6): ExTRI; PMID 19001083
- CRTC1 (CREB regulated transcription coactivator 1): ExTRI; PMID 25071166
- CYP26A1 (cytochrome P450 family 26 subfamily A member 1): GEREDB; PMID 17098223
- DUSP1 (dual specificity phosphatase 1): GEREDB; PMID 17158101
- ELAC2 (elaC ribonuclease Z 2): ExTRI; PMID 15710417
- FCER1G (Fc epsilon receptor Ig): ExTRI; PMID 8057421
- FCRL5 (Fc receptor like 5): ExTRI; PMID 16439682
- FHL1 (four and a half LIM domains 1): ExTRI; PMID 17509614, 9418910
- FLT4 (fms related receptor tyrosine kinase 4): ExTRI; PMID 17948123
- HES3 (hes family bHLH transcription factor 3): ExTRI; PMID 17611704
- LFNG (LFNG O-fucosylpeptide 3-beta-N-acetylglucosaminyltransferase): ExTRI; PMID 16342160
- MAL (mal, T cell differentiation protein (MAL blood group)): ExTRI; PMID 19287095
- MDFIC (MyoD family inhibitor domain containing): ExTRI; PMID 11404076, 15247148
- MET (MET proto-oncogene, receptor tyrosine kinase): ExTRI; PMID 1549123
- MMP9 (matrix metallopeptidase 9): GEREDB; PMID 19290049, 20147635
- NFATC1 (nuclear factor of activated T cells 1): ExTRI; PMID 22457635
- NOTCH1 (notch receptor 1): ExTRI; PMID 11404076, 12700242, 22143792, 24113181
- NOTCH2 (notch receptor 2): ExTRI; PMID 19147558, 9032325
- NOTCH3 (notch receptor 3): ExTRI; PMID 11404076
- PDCD1 (programmed cell death 1): ExTRI; PMID 23070399
- PDLIM7 (PDZ and LIM domain 7): ExTRI; PMID 15710417, 7988559
- PDX1 (pancreatic and duodenal homeobox 1): ExTRI, GEREDB; PMID 17803961
- PLAU (plasminogen activator, urokinase): ExTRI, NTNU curated; PMID 21199807
- PSG6 (pregnancy specific beta-1-glycoprotein 6): ExTRI, NTNU curated; PMID 11673260
- PTF1A (pancreas associated transcription factor 1a): ExTRI; PMID 17803961
- RAB18 (RAB18, member RAS oncogene family): ExTRI; PMID 23547968
- RAB27A (RAB27A, member RAS oncogene family): ExTRI; PMID 15247148
- RBM15 (RNA binding motif protein 15): ExTRI; PMID 19287095
- RBPJ (recombination signal binding protein for immunoglobulin kappa J region): ExTRI; PMID 15247148, 8643633, 9418910
- RBPJL (recombination signal binding protein for immunoglobulin kappa J region like): ExTRI; PMID 17938243
- SMN2 (survival of motor neuron 2, centromeric): ExTRI, NTNU curated; PMID 18239137
- SOX10 (SRY-box transcription factor 10): TFactS; PMID 18950534
- SOX2 (SRY-box transcription factor 2): ExTRI, NTNU curated; PMID 20943920
- TERT (telomerase reverse transcriptase): ExTRI; PMID 7988559
- TRAF2 (TNF receptor associated factor 2): ExTRI; PMID 11886848
- U2AF1 (U2 small nuclear RNA auxiliary factor 1): ExTRI; PMID 11673260
- UCMA (upper zone of growth plate and cartilage matrix associated): TFactS; PMID 15979417
